Compound: trans-12-Hydroxyjasmonic acid
KEGG compound C21385
Also called: trans-12-Hydroxyjasmonate

## Properties
- Formula: C12H18O4
- Exact mass: 226.1205
- Mol weight: 226.27

## Reactions
- (-)-Jasmonic acid + NADPH + H+ + Oxygen <=> trans-12-Hydroxyjasmonic acid + NADP+ + H2O (R11446, EC 1.14.13.228)

## Classification
- Lipids > FA  Fatty acyls > FA02 Octadecanoids > FA0202 Jasmonic acids

## Cross-references
- PubChem: 328082928
- LIPIDMAPS: LMFA02020011
